References for Artificial Superstructured Optoionic Heterojunction Ion Pump (ASOH-IP) Family (TC 3.E.5)
============================================================

Liu, S.H., C.K. Hu, J.L. Lu, X. Lu, C.X. Lu, J. Yao, X.C. Chen, and L. Jiang. (2024). Superstructured Optoionic Heterojunctions for Promoting Ion Pumping Inspired by Photoreceptor Cells. ACS Nano 18: 9053-9062.